AndG, O-acetyltransferase (MITE MITE0000359; uniprot A0A097ZPE2, genpept BAP81861.1)

Organism: Aspergillus stellatus
Cluster: anditomin (MIBiG BGC0002612)
Cofactors: Coenzyme A
Uses acetyl-CoA as cofactor.

Reaction 1: acetylation. Acetylation of intermediate meroterpenoid in the andilesin biosynthetic pathway.
  CC1(C)OC(=O)C=C[C@@]2(C)C1CC[C@]13C[C@]4(C)C(=O)[C@](C)(CC21)[C@]31COC(=O)[C@@H]1[C@H]4O => CC(=O)O[C@@H]1[C@H]2C(=O)OC[C@@]23[C@]24CCC5C(C)(C)OC(=O)C=C[C@]5(C)C2C[C@@]3(C)C(=O)[C@@]1(C)C4 (Acetylates andilesin A at the C-6' hydroxyl group position, leading to an instable intermediate that eventually results in andilesin B.) [intermediate]
  reaction SMARTS: [#6@@]123/[#6]/[#6@@]4(-[#6])-[#6@](\[#8])-[#6@@]5\[#6](=[#8])-[#8]-[#6]\[#6@@]-1-5-[#6@](\[#6])(-[#6]-4=[#8])-[#6]-[#6]-2-[#6@]1(/[#6])-[#6](-[#6@@](-[#8]-[#6](=[#8])-[#6]=[#6]-1)(\[#6])/[#6])-[#6]-[#6]-3>>[#6@@]123/[#6]/[#6@@]4(-[#6])-[#6@](\[#8]-[#6](=[#8])-[#6])-[#6@@]5\[#6](=[#8])-[#8]-[#6]\[#6@@]-1-5-[#6@](\[#6])(-[#6]-4=[#8])-[#6]-[#6]-2-[#6@]1(/[#6])-[#6](-[#6@@](-[#8]-[#6](=[#8])-[#6]=[#6]-1)(\[#6])/[#6])-[#6]-[#6]-3
  evidence: Heterologous expression, In vitro assay; doi:10.1021/ja508127q

References: doi:10.1021/ja508127q